L-Hydroxyarginine (cpd31037) in ModelSEED biochemistry

formula C6H15N4O3, charge 1, mass 190.1066; SMILES NC(=[NH2+])NC(O)CC[C@H]([NH3+])C(=O)[O-]; InChIKey WWURQGFETAMJQN-WUCPZUCCSA-O

Synonyms: delta-Hydroxyarginine

KEGG C20330

Formed in:
- O2 + 2-Oxoglutarate + L-Arginine => CO2 + Succinate + L-Hydroxyarginine (rxn39994)
Consumed in:
- L-Hydroxyarginine => H2O + H+ + 1-Pyrroline-5-carboxylate + Guanidine (rxn39995)